Curated chemical-gene interactions, Comparative Toxicogenomics Database
Organism: Cyprinus carpio

Effects on cell and tissue processes:
- the compound metabolite results in increased micronucleus organization, in Brain, Cells, Cultured (PMID 32700163)

Compound: Cyclophosphamide (MeSH D003520)
